L-leucine biosynthesis in Bacillus cereus (strain ATCC 10987 / NRS 248)

Class: Amino-acid biosynthesis

Sub-pathway: L-leucine from 3-methyl-2-oxobutanoate
Step 1 of 4: 2-isopropylmalate synthase, gene leuA (BCE_1520), UniProt Q73BA0, EC 2.3.3.13
  3-methyl-2-oxobutanoate + acetyl-CoA + H2O = (2S)-2-isopropylmalate + CoA + H(+) [RHEA:21524]
  Cofactors: Mn(2+)
  Location: Cytoplasm
  Evidence for the pathway: by sequence model
Step 2 of 4: 3-isopropylmalate dehydratase large subunit, gene leuC (BCE_1522), UniProt Q73B98, EC 4.2.1.33
  (2R,3S)-3-isopropylmalate = (2S)-2-isopropylmalate [RHEA:32287]
  Cofactors: [4Fe-4S] cluster
  Function: Catalyzes the isomerization between 2-isopropylmalate and 3-isopropylmalate, via the formation of 2-isopropylmaleate.
  Evidence for the pathway: by sequence model
Step 2 of 4: 3-isopropylmalate dehydratase small subunit, gene leuD (BCE_1523), UniProt Q73B97, EC 4.2.1.33
  (2R,3S)-3-isopropylmalate = (2S)-2-isopropylmalate [RHEA:32287]
  Function: Catalyzes the isomerization between 2-isopropylmalate and 3-isopropylmalate, via the formation of 2-isopropylmaleate.
  Evidence for the pathway: by sequence model
Step 3 of 4: 3-isopropylmalate dehydrogenase, gene leuB (BCE_1521), UniProt Q73B99, EC 1.1.1.85
  (2R,3S)-3-isopropylmalate + NAD(+) = 4-methyl-2-oxopentanoate + CO2 + NADH [RHEA:32271]
  Cofactors: Mg(2+), Mn(2+)
  Location: Cytoplasm
  Evidence for the pathway: by sequence model
